ARID1A
Type: protein
Organism: Homo sapiens
Identifier: O14497
Protein name: AT-rich interactive domain-containing protein 1A

Targets:
ARID1A is a component of Brain-specific SWI/SNF SMARCA2 variant (complex). PMID 11790558
ARID1A is a component of Brain-specific SWI/SNF SMARCA4 variant (complex). PMID 11790558
ARID1A is a component of Embryonic stem cell-specific SWI/SNF (complex). PMID 19279220
ARID1A is a component of Muscle cell-specific SWI/SNF ARID1A variant (complex). PMID 11073988
ARID1A is a component of Muscle cell-specific SWI/SNF SMARCA4 variant (complex). PMID 11073988
ARID1A is a component of Neural progenitor-specific SWI/SNF (complex). PMID 25195934
ARID1A is a component of SWI/SNF ACTL6A-ARID1A-SMARCA2 variant (complex). PMID 30397315
ARID1A is a component of SWI/SNF complex (complex). PMID 15627498